MNXR115399: L-iduronidase

Reaction: alpha-L-iduronic acid + a [chondroitin] containing N-acetyl-galactosamine-[core protein] = dermatan sulfate containing 4-O-sulfo-N-acetyl-D-galactosamine and L-iduronate 2-O-sulfate-[core protein] + H2O
Not balanced or not checked.
Compounds:
- alpha-L-iduronic acid (MNXM3634; chebi:43394), C6H10O7, charge 0, SMILES O=C(O)[C@@H]1O[C@@H](O)[C@H](O)[C@@H](O)[C@@H]1O
- a [chondroitin] containing N-acetyl-galactosamine-[core protein] (MNXM738278; metacycM:Chondroitin-N-acetyl-galactosamines), C48H72N3O38*3, charge -2, SMILES [*]N[C@@H](CO[C@@H]1OC[C@@H](O[C@@H]2O[C@H](CO)[C@H](O)[C@H](O[C@@H]3O[C@H](CO)[C@H](O)[C@H](O[C@@H]4O[C@H](C(=O)[O-])[C@@H](O[C@@H]5O[C@H](CO)[C@H](O)[C@H](O[C@@H]6O[C@H](C(=O)[O-])[C@@H](O[C@@H]7O[C@H](CO)[C@H](O)[C@H](O[*])[C@H]7NC(C)=O)[C@H](O)[C@H]6O)[C@H]5NC(C)=O)[C@H](O)[C@H]4O)[C@H]3O)[C@H]2O)[C@H](O)[C@H]1O)C([*])=O
- dermatan sulfate containing 4-O-sulfo-N-acetyl-D-galactosamine and L-iduronate 2-O-sulfate-[core protein] (MNXM737214; metacycM:Dermatan-Sulfate), C54H75N3O56S4*3, charge -7, SMILES [*]N[C@@H](CO[C@@H]1OC[C@@H](O[C@@H]2O[C@H](CO)[C@H](O)[C@H](O[C@@H]3O[C@H](CO)[C@H](O)[C@H](O[C@@H]4O[C@H](C(=O)[O-])[C@@H](O[C@@H]5O[C@H](CO)[C@H](OS(=O)(=O)[O-])[C@H](O[C@@H]6O[C@@H](C(=O)[O-])[C@@H](O[C@@H]7O[C@H](CO)[C@H](OS(=O)(=O)[O-])[C@H](O[C@@H]8O[C@@H](C(=O)[O-])[C@@H](O[*])[C@H](O)[C@H]8OS(=O)(=O)[O-])[C@H]7NC(C)=O)[C@H](O)[C@H]6OS(=O)(=O)[O-])[C@H]5NC(C)=O)[C@H](O)[C@H]4O)[C@H]3O)[C@H]2O)[C@H](O)[C@H]1O)C([*])=O
- H2O (WATER; mnx:WATER), H2O, charge 0, SMILES [H]O[H]
EC numbers: 3.2.1.76 (L-iduronidase)

The same reaction in each source database:
- MetaCyc 3.2.1.76-RXN: dermatan sulfate containing 4-O-sulfo-N-acetyl-D-galactosamine and L-iduronate 2-O-sulfate-[core protein] + H2O => alpha-L-idopyranuronate + [dermatan] containing N-acetyl-D-galactosamine
